A lipid-related gene of Mus musculus (LIPID MAPS Proteome Database).

GO function: fatty acid transporter activity (IDA); long-chain fatty acid-CoA ligase activity (TAS); protein homodimerization activity (IDA); very long-chain fatty acid-CoA ligase activity (IDA)
GO process: adiponectin-activated signaling pathway (IMP); cardiolipin biosynthetic process (IEA); fatty acid transport (IDA); long-chain fatty acid metabolic process (TAS); long-chain fatty acid transport (IMP); medium-chain fatty acid transport (IGI); negative regulation of phospholipid biosynthetic process (IEA); phosphatidic acid biosynthetic process (IEA); phosphatidylcholine biosynthetic process (IEA); phosphatidylethanolamine biosynthetic process (IEA); phosphatidylinositol biosynthetic process (IEA); phosphatidylserine biosynthetic process (IEA); positive regulation of heat generation (IMP); positive regulation of protein serine/threonine kinase activity (IMP); response to cold (IMP); response to insulin (IMP)
GO component: cytoplasmic vesicle (TAS); endoplasmic reticulum (IDA); plasma membrane (IDA)
Domains: AMP-binding enzyme C-terminal domain; AMP-binding, conserved site; AMP-dependent synthetase/ligase

Together, these records describe Slc27a1, solute carrier family 27 (fatty acid transporter), member 1 (Mus musculus).